Type: protein
Organism: Homo sapiens

Curated causal relations that act on it:
- Ub:E2 (complex: E2 conjugating enzyme, Ubiquitin) up-regulates the activity of [this protein] by ubiquitination.
  Evidence (PMID 34199813; Homo sapiens): The ubiquitination process is mediated sequentially by three classes of enzymes consisting of a Ub-activating enzyme E1, a Ub-conjugating enzyme E2, and a Ub ligase E3. Ub is first activated by E1 in an adenosine 5′-triphosphate (ATP)-dependent manner t

Regulated entity: TRIM11
Identifier: Q96F44
Protein name: E3 ubiquitin-protein ligase TRIM11